Type: complex
Organism: Homo sapiens

Curated causal relations that act on it:
- OSBPL10 (Oxysterol-binding protein-related protein 10) is a component of [this complex].
  Evidence (PMID 36853333; Homo sapiens): In this work, we discovered that ORP9 and ORP10 form a binary complex through intermolecular coiled-coil (CC) domain-CC domain interaction. The PH domains of ORP9 and ORP10 specially interact with phosphatidylinositol 4-phosphate (PI4P), mediating the TGN targeting. The ORP9-ORP10 complex plays a critical role in regulating PI4P levels at the TGN.
- OSBPL9 (Oxysterol-binding protein-related protein 9) is a component of [this complex].
  Evidence (PMID 36853333; Homo sapiens): In this work, we discovered that ORP9 and ORP10 form a binary complex through intermolecular coiled-coil (CC) domain-CC domain interaction. The PH domains of ORP9 and ORP10 specially interact with phosphatidylinositol 4-phosphate (PI4P), mediating the TGN targeting. The ORP9-ORP10 complex plays a critical role in regulating PI4P levels at the TGN.

Regulated entity: OSBPL9-OSBPL10 oxysterol-binding protein-related complex
Identifier: SIGNOR-C734
Members: OSBPL10, OSBPL9